Relations of Homo sapiens PCDHAC2 in Comparative Toxicogenomics Database, through Pathway Commons
Pathway Commons computed the links between genes from records about chemicals. Many just mean that two genes share a chemical or a treatment in the cited papers.

PCDHAC2 is affected by CGP 52608 [PMID 28238834]; N(alpha)-methyl-L-tryptophan [PMID 31054353]; N-Nitrosopyrrolidine [PMID 32234424]; O-methyleugenol [PMID 32234424]; amiodarone [PMID 19774075]; amosite asbestos [PMID 29626692]; arsenite(3-) [PMID 23974009]; benzo[a]pyrene [PMID 22316170, 27901495, 32234424]; copper(II) sulfate [PMID 19549813]; crocidolite asbestos [PMID 29626692]; cyclosporin A [PMID 20106945]; dioxygen [PMID 26516004]; ethylparaben [PMID 37690743]; lead(0) [PMID 28903495]; methylmercury chloride [PMID 28001369]; perfluorononanoic acid [PMID 32588087]; phenylmercury acetate [PMID 26272509]; sunitinib [PMID 31533062].
PCDHAC2 is in a complex with RORA.